Organism: Synechococcus sp. (strain CC9902)

Sub-pathway: L-threonine from L-aspartate
Step 4 of 5: Homoserine kinase, gene thrB (Syncc9902_0932), UniProt Q3AYC9, EC 2.7.1.39
  L-homoserine + ATP = O-phospho-L-homoserine + ADP + H(+) [RHEA:13985]
  Location: Cytoplasm
  Evidence for the pathway: by sequence model

Pathway: L-threonine biosynthesis (amino-acid biosynthesis) in Synechococcus sp. (strain CC9902).
